MNXR144733: Phosphatidic acid synthase (Saureus)

Reaction: 24 hexadecanoate + 116 octadecanoate + 4 tetradecanoate + 169 fa3 + 33 fa6 + 13 fa1 + 792 fa4 + 350 fa12 + 1000 sn-glycerol 3-phosphate + 150 fa11 + 186 Fatty Acid (Anteiso-C19:0) + 63 Fatty Acid (C20:0) = 20 Phosphatidate (Saureus)
Not balanced or not checked.
Compounds:
- hexadecanoate (MNXM108; chebi:7896), C16H31O2, charge -1, SMILES CCCCCCCCCCCCCCCC(=O)[O-]
- octadecanoate (MNXM236; chebi:25629), C18H35O2, charge -1, SMILES CCCCCCCCCCCCCCCCCC(=O)[O-]
- tetradecanoate (MNXM314; chebi:30807), C14H27O2, charge -1, SMILES CCCCCCCCCCCCCC(=O)[O-]
- fa3 (MNXM3272; seedM:cpd11436)
- fa6 (MNXM3273; seedM:cpd11440)
- fa1 (MNXM3990; seedM:cpd11430)
- fa4 (MNXM4586; seedM:cpd11438)
- fa12 (MNXM4587; seedM:cpd11433)
- sn-glycerol 3-phosphate (MNXM66; chebi:57597), C3H7O6P, charge -2, SMILES O=P([O-])([O-])OC[C@H](O)CO
- fa11 (MNXM734130; seedM:cpd11431)
- Fatty Acid (Anteiso-C19:0) (MNXM92313; biggM:fa19a)
- Fatty Acid (C20:0) (MNXM92314; biggM:fa20n)
- Phosphatidate (Saureus) (MNXM91010; biggM:pa_SA)

The same reaction in each source database:
- ModelSEED rxn10872 (Phosphatidic acid synthase (Saureus); PASYN_SA): Glycerol-3-phosphate + 0.024 Palmitate + 0.116 ocdca + 0.004 Myristic acid + 0.013 fa1 + 0.15 fa11 + 0.35 fa12 + 0.169 fa3 + 0.792 fa4 + 0.033 fa6 + 0.186 Fatty Acid (Anteiso-C19:0) + 0.063 Fatty Acid (C20:0) = 0.02 phosphatidate (Saureus)
